beta-Alanine metabolism in Homo sapiens
Subsystem of Recon 2, a genome-scale metabolic model of Homo sapiens, version 2.04. It holds 12 reactions and 22 genes.

- Water + 3-hydroxypropanoyl-CoA(4-) => proton + 3-hydroxypropionate + Coenzyme A in the cytosol. 3-hydroxyisobutyryl-Coenzyme A hydrolase (EC 3.1.2.4), encoded by (HIBCH) or (HIBCH). PMID 8824301.
- proton + L-aspartate(1-) => carbon dioxide + beta-alanine in the cytosol. aspartate 1-decarboxylase (EC 4.1.1.15), encoded by (GAD1) or (GAD1). The E. coli enzyme contains a pyruvoyl group.
- ATP + beta-alanine + L-histidine => proton + AMP + Diphosphate + carnosine in the cytosol. L-Histidine:beta-alanine ligase (AMP-forming) Alanine and aspartate metabolism / Histidine metabolism / beta-Alanine metabolism EC:6.3.2.11, encoded by CARNS1. PMID 448355, 487087.
- Water + carnosine => beta-alanine + L-histidine in the cytosol. Nalpha-(beta-alanyl)-L-histidine hydrolase IR (EC 3.4.13.3), encoded by CNDP1 or CNDP2. PMID 4026801. NAME        Nalpha-(beta-alanyl)-L-histidine hydrolase DEFINITION  Carnosine + H2O <=> beta-Alanine + L-Histidine SAB made irreversible for human
- Water + Nicotinamide adenine dinucleotide + beta-Aminopropion aldehyde => 2 proton + Nicotinamide adenine dinucleotide - reduced + beta-alanine in the mitochondrion. beta-Aminopropion aldehyde:NAD+ oxidoreductase (m) (EC 1.5.1.12), encoded by (ALDH4A1) or (ALDH2) or (ALDH4A1) or (ALDH1B1).
- 2-Oxoglutarate + beta-alanine <=> L-glutamate(1-) + 3-oxopropanoate in the mitochondrion. 3-Aminopropanoate:2-oxoglutarate aminotransferase (m) (EC 2.6.19.4), encoded by (ABAT) or (ABAT). PMID 15304357.
- Water + acryloyl-CoA(4-) => 3-hydroxypropanoyl-CoA(4-) in the mitochondrion. Propenoyl-CoA hydrolase (m) (EC 4.2.1.17), encoded by (ECHS1) or (HADHA) and (HADHB) or (AUH) or (EHHADH). PMID 8824301. SAB made up name because name in KEGG seemed wrong. in vitro assay
- Water + acryloyl-CoA(4-) => 3-hydroxypropanoyl-CoA(4-) in the peroxisome. Propenoyl-CoA hydrolase (x) (EC 4.2.1.17), encoded by EHHADH. PMID 8188243. SAB made up name because name in KEGG seemed wrong
- Water + O2 + Spermidine => trimethylenediaminium + Hydrogen peroxide + 4-Aminobutanal in the cytosol. Spermidine:(acceptor) oxidoreductase (EC 1.5.99.6), no gene assigned. PMID 10657958.
- trimethylenediaminium + Water + O2 => beta-Aminopropion aldehyde + Hydrogen peroxide + Ammonium in the cytosol. 1,3-Diaminopropane:oxygen oxidoreductase (deaminating) (EC 1.4.3.6), encoded by (AOC3) or (AOC1) or (AOC2) or (AOC2). PMID 15035803, 8920635, 9653080.
- Water + beta-Aminopropion aldehyde + Nicotinamide adenine dinucleotide => 2 proton + Nicotinamide adenine dinucleotide - reduced + beta-alanine in the cytosol. beta-Aminopropion aldehyde:NAD+ oxidoreductase (EC 1.2.1.36), encoded by (ALDH1A2) or (ALDH7A1) or (ALDH1A1) or (ALDH3A2) or (ALDH1A2) or (ALDH9A1) or (ALDH1A2). PMID 12586697.
- Water + Nicotinamide adenine dinucleotide + 4-Aminobutanal => 2 proton + Nicotinamide adenine dinucleotide - reduced + 4-Aminobutanoate in the cytosol. Aminobutyraldehyde dehydrogenase (EC 1.2.1.19), encoded by ALDH9A1. PMID 8786138.

Genes: AOC3, AOC1, AOC2, HIBCH, ALDH9A1, ABAT, GAD1, ALDH1A2, ALDH7A1, ALDH1A1, ALDH3A2, ALDH4A1, ALDH2, ALDH1B1, CNDP1, CNDP2, ECHS1, HADHA, HADHB, AUH, EHHADH, CARNS1